Pathway: tricarboxylic acid cycle
Organism: Granulibacter bethesdensis (strain ATCC BAA-1260 / CGDNIH1)

Class: Carbohydrate metabolism

Sub-pathway: oxaloacetate from (S)-malate (quinone route)
Step 1 of 1: Probable malate:quinone oxidoreductase, gene mqo (GbCGDNIH1_1044), UniProt Q0BTB0, EC 1.1.5.4
  (S)-malate + a quinone = a quinol + oxaloacetate [RHEA:46012]
  Cofactors: FAD
  Evidence for the pathway: by sequence model
